MNXR196313: UDP-N-acetyl-alpha-D-galactosamine:N,N'-diacetyl-alpha-D-bacillosaminyl-diphospho-tritrans,heptacis-undecaprenol 3-alpha-N-acetyl-D-galactosaminyltransferase

Reaction: UDP-N-acetyl-alpha-D-galactosamine (MNXM1100890) + N,N'-Diacetyl-alpha-D-bacillosaminyldiphospho-tritrans,heptacis-undecaprenol (MNXM1372582) = UDP (MNXM1102128) + N-Acetyl-D-galactosaminyl-alpha-(1->3)-N,N'-diacetyl-alpha-D-bacillosaminyldiphospho-tritrans,heptacis-undecaprenol (MNXM1372584) + H(+) (MNXM1)
Mass and charge balanced.
Compounds:
- UDP-N-acetyl-alpha-D-galactosamine (MNXM1100890; chebi:67138), C17H25N3O17P2, charge -2, SMILES CC(=O)N[C@H]1[C@@H](OP(=O)([O-])OP(=O)([O-])OC[C@H]2O[C@@H](N3C=CC(=O)NC3=O)[C@H](O)[C@@H]2O)O[C@H](CO)[C@H](O)[C@@H]1O
- N,N'-Diacetyl-alpha-D-bacillosaminyldiphospho-tritrans,heptacis-undecaprenol (MNXM1372582; keggC:C20421), C65H108N2O11P2, charge 0, SMILES CC(=O)N[C@H]1[C@@H](OP(=O)(O)OP(=O)(O)OC/C=C(/C)CC/C=C(/C)CC/C=C(/C)CC/C=C(/C)CC/C=C(/C)CC/C=C(/C)CC/C=C(/C)CC/C=C(\C)CC/C=C(\C)CC/C=C(\C)CCC=C(C)C)O[C@H](C)[C@@H](NC(C)=O)[C@@H]1O
- UDP (MNXM1102128; chebi:58223), C9H11N2O12P2, charge -3, SMILES O=C1C=CN([C@@H]2O[C@H](COP(=O)([O-])OP(=O)([O-])[O-])[C@@H](O)[C@H]2O)C(=O)N1
- N-Acetyl-D-galactosaminyl-alpha-(1->3)-N,N'-diacetyl-alpha-D-bacillosaminyldiphospho-tritrans,heptacis-undecaprenol (MNXM1372584; keggC:C20427), C73H121N3O16P2, charge 0, SMILES CC(=O)N[C@H]1[C@@H](O[C@@H]2[C@@H](NC(C)=O)[C@@H](OP(=O)(O)OP(=O)(O)OC/C=C(/C)CC/C=C(/C)CC/C=C(/C)CC/C=C(/C)CC/C=C(/C)CC/C=C(/C)CC/C=C(/C)CC/C=C(\C)CC/C=C(\C)CC/C=C(\C)CCC=C(C)C)O[C@H](C)[C@H]2NC(C)=O)O[C@H](CO)[C@H](O)[C@@H]1O
- H(+) (MNXM1; mnx:PROTON), H, charge 1, SMILES [H+]
EC numbers: 2.4.1.290 (N,N'-diacetylbacillosaminyl-diphospho-undecaprenol alpha-1,3-N-acetylgalactosaminyltransferase)

The same reaction in each source database:
- KEGG R10188 (UDP-N-acetyl-alpha-D-galactosamine:N,N'-diacetyl-alpha-D-bacillosaminyl-diphospho-tritrans,heptacis-undecaprenol 3-alpha-N-acetyl-D-galactosaminyltransferase): UDP-N-acetyl-D-galactosamine + N,N'-Diacetyl-alpha-D-bacillosaminyldiphospho-tritrans,heptacis-undecaprenol <=> UDP + N-Acetyl-D-galactosaminyl-alpha-(1->3)-N,N'-diacetyl-alpha-D-bacillosaminyldiphospho-tritrans,heptacis-undecaprenol
